# CCL8
Organism: Homo sapiens
Identifier: P80075
Protein name: C-C motif chemokine 8

Regulation collected from pathway and interaction resources:
1. BCL6 (B-cell lymphoma 6 protein) represses transcription of CCL8 [CytReg; PMID 21801248]
2. CEBPB (CCAAT/enhancer-binding protein beta) represses transcription of CCL8 [CytReg, ExTRI; PMID 19801677]
3. E2F4 (Transcription factor E2F4) regulates transcription of CCL8 [HTRIdb; PMID 17531812]
4. PRDM1 (PR domain zinc finger protein 1) represses transcription of CCL8 [CytReg; PMID 24477914]
5. STAT6 (Signal transducer and activator of transcription 6) represses transcription of CCL8 [CytReg; PMID 21801248]
6. YY1 (Transcriptional repressor protein YY1) represses transcription of CCL8 [CytReg; PMID 19801677]
7. hsa-miR-92a-3p targets the mRNA of CCL8 [miRTarBase; PMID 25253336]
8. Binding partners, no direction known: CCL2 [HINT, InnateDB; PMID 16803905, 28381538]; CCL8 [HINT, InnateDB; PMID 35217625, 16803905]; VCAN [HPRD, InnateDB; PMID 11083865]

Intercellular roles and location: extracellular, ligand, secreted